DRAP1 (DR1 associated protein 1)
Homo sapiens, CollecTRI2

Regulator class: DNA-binding transcription factor
Content: signed links from curated resources and from text mining of abstracts (ExTRI2); counts in brackets are statements of an increase or a decrease

Repressed targets (1):
- NODAL (nodal growth differentiation factor): ExTRI2 (0 up, 2 down); PMID 12471260, 27273137

Targets with no sign in the literature, given a positive sign by the database's default rules (2):
- TBP (TATA-box binding protein): ExTRI2, TRRUST; PMID 15509807
- SOD1 (superoxide dismutase 1): ExTRI2; PMID 36672132
